a 2-acyl-sn-glycero-3-phosphoglycerol (cpd38654) in ModelSEED biochemistry

formula C7H13O9PR, charge -1; SMILES *C(=O)O[C@H](CO)COP(=O)([O-])OCC(O)CO

Synonyms: 1-lyso-2-acyl-sn-glycero-3-phosphoglycerol(1-)

ChEBI 145393

Formed in:
- H2O + a 1,2-diacyl-sn-glycero-3-phosphoglycerol <=> Carboxylic acid + a 2-acyl-sn-glycero-3-phosphoglycerol (rxn55179)
- H2O + a 1-(9Z-octadecenoyl)-2-acyl-sn-glycero-3-phosphoglycerol <=> H+ + Oleate + a 2-acyl-sn-glycero-3-phosphoglycerol (rxn55182)